Pathway figure: A model for that BR negatively finely regulates JA inhibition of root growth in Arabidopsis
Paper: Brassinosteroid negatively regulates jasmonate inhibition of root growth in Arabidopsis. Ying Huang, et al. Plant Signal Behav. 2010 Feb;5(2):140-142. PMC2884117, F2

Caption: A model for that BR negatively finely regulates JA inhibition of root growth in Arabidopsis. (A–D) Treatment with JA in wild type (A), coi1-2 (B), psc1 (C) and psc1coi1 (D). (E and F) Treatments with JA and Brz in wild type (E) and coi1-2 (F). (G and H) Treatments with JA and exogenous BR in wild type (G) and coi1-2 (H). Arrows indicate positive regulation or enhancement, whereas blunted lines indicate repression or negative regulation. Crosses indicate interruption or impairment. The letter “S” indicates substrates of SCFCOI1. Thicker arrows and blunted lines represent the central JA signaling pathway regulating JA inhibition of root growth. Broken arrows represent JA signaling pathway in which other regulators are involved. The intensity of gray boxes represents the degree of JA inhibition on root growth.
